Relations of Homo sapiens RPS15AP10 in Comparative Toxicogenomics Database, through Pathway Commons

RPS15AP10 is affected by Arsenic [PMID 25304211]; butanal [PMID 26079696].